# hsa-miR-4443

Organism: Homo sapiens
Source: miRTarBase
Content: experimentally tested microRNA to target interactions; genes are those of the organism named

Repressed targets with strong evidence (3):
- NES (nestin): Luciferase reporter assay, Western blotting, qRT-PCR, Immunohistochemistry (IHC) (site AACCTCCCACCCTG); PMID 38008717
- THBS1 (thrombospondin 1): ELISA, Luciferase reporter assay, Western blotting (site CAGACUCAGCAUUCAGCCUCCAA); PMID 33681892
- TRAF4 (TNF receptor associated factor 4): Luciferase reporter assay, qRT-PCR, Western blotting; PMID 32337817

Weak evidence from HITS-CLIP, PMID 19536157 (7):
- KRTAP19-1 (keratin associated protein 19-1)
- MON1B (MON1 vesicular trafficking associated B)
- HACD4 (3-hydroxyacyl-CoA dehydratase 4)
- ING5 (inhibitor of growth family member 5)
- OTUD5 (OTU deubiquitinase 5)
- TRIM67 (tripartite motif containing 67)
- SDR9C7 (short chain dehydrogenase/reductase family 9C member 7)

Weak evidence from HITS-CLIP, PMID 23313552 (2):
NEGR1, TRIOBP

Weak evidence from HITS-CLIP, PMID 23824327 (28):
RASSF2, DEFB105A, TMEM67, CDK12, POLG, TRIM65, GABRB2, IREB2, ZFP62, GLCCI1, ANAPC16, PIP4K2A, SPC24, TIMM10B, SAMD5, SSBP2, KLHL23, ALDOA, NCBP3, TBL2, IMMP2L, DEFB105B, TRAPPC2, ARSK, RPL28,
METTL14, GALNT2, SIGLEC9

Weak evidence from HITS-CLIP, PMID 27418678 (2):
EFHC2, PTPN14

Weak evidence from PAR-CLIP, PMID 20371350 (3):
EIF4EBP1, GRWD1, RTN3

Weak evidence from PAR-CLIP, PMID 21572407 (2):
- RELCH (RAB11 binding and LisH domain, coiled-coil and HEAT repeat containing)
- RSL1D1 (ribosomal L1 domain containing 1)

Weak evidence from PAR-CLIP, PMID 22012620 (2):
PATZ1, TMOD2

Weak evidence from PAR-CLIP, PMID 22100165 (3):
- CCBE1 (collagen and calcium binding EGF domains 1)
- ESF1 (ESF1 nucleolar pre-rRNA processing protein)
- KIF6 (kinesin family member 6)

Weak evidence from PAR-CLIP, PMID 22291592 (1):
CSNK1G2

Weak evidence from PAR-CLIP, PMID 23446348 (5):
TXNIP, ESPL1, SLC25A37, CSDC2, TUBB2A

Weak evidence from PAR-CLIP, PMID 23592263 (25):
- AR (androgen receptor)
- ATG13 (autophagy related 13)
- CASKIN1 (CASK interacting protein 1)
- CS (citrate synthase)
- EMP1 (epithelial membrane protein 1)
- FBLIM1 (filamin binding LIM protein 1)
- FKBP5 (FKBP prolyl isomerase 5)
- GPR156 (G protein-coupled receptor 156)
- GRK2 (G protein-coupled receptor kinase 2)
- HAND2 (heart and neural crest derivatives expressed 2)
- HBP1 (HMG-box transcription factor 1)
- HIRIP3 (HIRA interacting protein 3)
- HMOX1 (heme oxygenase 1)
- JOSD1 (Josephin domain containing 1)
- NUAK2 (NUAK family kinase 2)
- PEG10 (paternally expressed 10)
- PNMA8B (PNMA family member 8B)
- SERBP1 (SERPINE1 mRNA binding protein 1)
- TFPI (tissue factor pathway inhibitor)
- TMEM214 (transmembrane protein 214)
- TRIM72 (tripartite motif containing 72)
- UBE2S (ubiquitin conjugating enzyme E2 S)
- ZBTB7A (zinc finger and BTB domain containing 7A)
- ZNF69 (zinc finger protein 69)
- ZSCAN29 (zinc finger and SCAN domain containing 29)

Weak evidence from PAR-CLIP, PMID 24398324 (1):
- SMARCAD1 (SNF2 related chromatin remodeling ATPase with DExD box 1)

Weak evidence from PAR-CLIP, PMID 26701625 (21):
- ARHGAP35 (Rho GTPase activating protein 35)
- CASTOR2 (cytosolic arginine sensor for mTORC1 subunit 2)
- CLU (clusterin)
- DCXR (dicarbonyl and L-xylulose reductase)
- DOT1L (DOT1 like histone lysine methyltransferase)
- GATAD2A (GATA zinc finger domain containing 2A)
- INTS3 (integrator complex subunit 3)
- NCOR2 (nuclear receptor corepressor 2)
- NFIC (nuclear factor I C)
- NIBAN2 (niban apoptosis regulator 2)
- PLEC (plectin)
- PLEKHG5 (pleckstrin homology and RhoGEF domain containing G5)
- RAB5B (RAB5B, member RAS oncogene family)
- SETD5 (SET domain containing 5)
- SETDB1 (SET domain bifurcated histone lysine methyltransferase 1)
- SLC7A5 (solute carrier family 7 member 5)
- SOCS7 (suppressor of cytokine signaling 7)
- SRF (serum response factor)
- TFAP4 (transcription factor AP-4)
- TSNARE1 (t-SNARE domain containing 1)
- TUBB (tubulin beta class I)

Weak evidence from PAR-CLIP, PMID 27292025 (6):
- NEURL4 (neuralized E3 ubiquitin protein ligase 4)
- SGSM2 (small G protein signaling modulator 2)
- NFAT5 (nuclear factor of activated T cells 5)
- ZDHHC9 (zDHHC palmitoyltransferase 9)
- RIMBP3C (RIMS binding protein 3C)
- ZNF619 (zinc finger protein 619)
